agr1 (ZFIN:ZDB-GENE-030131-7249)
Organism: Danio rerio
Type: Gene Ontology causal activity model

Annotated activities:
- agr1 acts causally upstream of or within fin regeneration [PMID 25630240]